(1R,2S,4R)-Neo-dihydrocarveol (cpd08251) in ModelSEED biochemistry

formula C10H18O, charge 0, mass 154.0; SMILES C=C(C)[C@@H]1CC[C@@H](C)[C@@H](O)C1; InChIKey KRCZYMFUWVJCLI-BBBLOLIVSA-N

Synonyms: (+)-neodihydrocarveol; (1R,2S,4R)-neodihydrocarveol; (1R,2S,4R)-p-menth-8-en-2-ol; (1S,2R,5R)-2-methyl-5-(prop-1-en-2-yl)cyclohexanol; (1S,2R,5R)-5-isopropenyl-2-methylcyclohexanol

KEGG C11397; MetaCyc CPD-10030; ChEBI 152

Formed in:
- NADPH + (R)-(+)-Citronellal => NADP + H+ + (1R,2S,4R)-Neo-dihydrocarveol (rxn35784, EC 1.1.1.71)
- NADH + (R)-(+)-Citronellal => NAD + H+ + (1R,2S,4R)-Neo-dihydrocarveol (rxn35785, EC 1.1.1.71)
- NADPH + (S)-(-)-Citronellal => NADP + H+ + (1R,2S,4R)-Neo-dihydrocarveol (rxn35786, EC 1.1.1.71)
- NADH + (S)-(-)-Citronellal => NAD + H+ + (1R,2S,4R)-Neo-dihydrocarveol (rxn35787, EC 1.1.1.71)
- NADPH + Decanal => NADP + 3 H+ + (1R,2S,4R)-Neo-dihydrocarveol (rxn35788, EC 1.1.1.71)
- NADH + Decanal => NAD + 3 H+ + (1R,2S,4R)-Neo-dihydrocarveol (rxn35789, EC 1.1.1.71)
- NADPH + H+ + Geranial => NADP + (1R,2S,4R)-Neo-dihydrocarveol (rxn35790, EC 1.1.1.71)
- NADH + H+ + Geranial => NAD + (1R,2S,4R)-Neo-dihydrocarveol (rxn35791, EC 1.1.1.71)
Consumed in:
- (1R,2S,4R)-Neo-dihydrocarveol => 2 H+ + (1R,4R)-Dihydrocarvone (rxn04244, EC 1.1.1.296)
- (1R,2S,4R)-Neo-dihydrocarveol => 2 H+ + (+)-trans-Carveol (rxn25535)
- NADP + (1R,2S,4R)-Neo-dihydrocarveol => NADPH + H+ + 4-isopropylcyclohexenecarbaldehyde (rxn35782, EC 1.1.1.71)
- NAD + (1R,2S,4R)-Neo-dihydrocarveol => NADH + H+ + 4-isopropylcyclohexenecarbaldehyde (rxn35783, EC 1.1.1.71)
- NAD + (1R,2S,4R)-Neo-dihydrocarveol <=> NADH + H+ + (1R,4R)-Dihydrocarvone (rxn39696, EC 1.1.1.296)
- (1R,2S,4R)-Neo-dihydrocarveol + Acceptor <=> (+)-trans-Carveol + Donor-H2 (rxn44556)